Organism: Homo sapiens
Location: Endoplasmic reticulum membrane; Multi-pass membrane protein
General function: Involved in calcium channel activity
Specific function: Receptor for inositol 1,4,5-trisphosphate, a second messenger that mediates the release of intracellular calcium
Domains: MIR (PF02815), Ion_trans (PF00520), Ins145_P3_rec (PF08709), RIH_assoc (PF08454), RYDR_ITPR (PF01365)

Associated metabolites
Calcium; myo-Inositol 1,4,5-trisphosphate

Gene Ontology
Component: membrane; endoplasmic reticulum; intracellular membrane-bounded organelle; membrane-bounded organelle; organelle; cell part
Function: ion transmembrane transporter activity; transmembrane transporter activity; substrate-specific transmembrane transporter activity; ion channel activity; cation channel activity; ligand-gated ion channel activity; calcium channel activity; intracellular ligand-gated ion channel activity; inositol 1,4,5-trisphosphate-sensitive calcium-release channel activity; transporter activity
Process: calcium ion transport; divalent metal ion transport; di-, tri-valent inorganic cation transport; transmembrane transport; cation transport; ion transport; transport; establishment of localization

References
PMID 14574404, PMID 18669648, PMID 19690332, PMID 17081983, PMID 12032348, PMID 8081734, PMID 8288584

Protein: Inositol 1,4,5-trisphosphate receptor type 3 (gene ITPR3, UniProt Q14573, HMDBP07746, locus 6p21); also called IP3 receptor isoform 3, IP3R 3, InsP3R3, Type 3 InsP3 receptor, Type 3 inositol 1,4,5-trisphosphate receptor